A drug

Properties
- Formula: C33H37N5O5
- Exact mass: 583.2795
- Mol weight: 583.68

Efficacy
- Antimigraine, Vasoconstrictor, Serotonin receptor agonist

Targets
- HTR1B
- HTR1D

Pathways of the targets
- Neuroactive ligand-receptor interaction (hsa04080)
- Serotonergic synapse (hsa04726)

Metabolism
- Enzyme: CYP3A4

Class
- Neuropsychiatric agent
- DG01472  Dopamine agonist
- DG01468  Dopamine D2-receptor agonist
- DG01964  Ergot alkaloid
- DG01982  Antimigraine, ergot alkaloid
- Analgesic
- DG01518  5-HT1B/1D-receptor agonist
- Metabolizing enzyme substrate
- DG01633  CYP3A/CYP3A4 substrate
- DG02913  CYP3A4 substrate

Name of this drug: Dihydroergotamine (INN)
KEGG drug D07837
Also called: Neomigran (TN)

Classification
- Anatomical Therapeutic Chemical (ATC) classification > N NERVOUS SYSTEM > N02 ANALGESICS > N02C ANTIMIGRAINE PREPARATIONS > N02CA Ergot alkaloids > N02CA01 Dihydroergotamine
- Drug groups > Neuropsychiatric agent > DG01472  Dopamine agonist > DG01468  Dopamine D2-receptor agonist > DG00833  Dihydroergotamine
- Drug groups > Neuropsychiatric agent > DG01964  Ergot alkaloid > DG01982  Antimigraine, ergot alkaloid > DG00833  Dihydroergotamine
- Drug groups > Analgesic > DG01518  5-HT1B/1D-receptor agonist > DG00833  Dihydroergotamine
- Drug groups > Metabolizing enzyme substrate > DG01633  CYP3A/CYP3A4 substrate > DG02913  CYP3A4 substrate > DG00833  Dihydroergotamine
- Target-based classification of drugs > G Protein-coupled receptors > Rhodopsin family > Serotonin > HTR1B
- Target-based classification of drugs > G Protein-coupled receptors > Rhodopsin family > Serotonin > HTR1D
- Drug metabolizing enzymes and transporters [br08309.html] > Drug metabolizing enzymes

Comment
- Ergot alkaloid
- Same as: C07798
- ATC code: N02CA01
- Chemical structure group: DG00833
- Product (DG00833): D02211<US>

Cross-references
- CAS: 511-12-6
- PubChem: 96024534
- PDB-CCD: 2GM[PDBj]
- LigandBox: D07837
- NIKKAJI: J6.263D
